kanosamine biosynthesis II (MetaCyc pathway; reactions matched in BKMS-react)

- glucose-6-phosphate 3-dehydrogenase (EC 1.1.1.361) [Bacillus subtilis subsp. subtilis str. 168 ntdC]: D-glucose 6-phosphate + NAD+ = 3-dehydro-D-glucose 6-phosphate + NADH + H+
   note: natural substrates
   ids: MetaCyc RXN8J2-136; BRENDA BR50739
- kanosamine-6-phosphate phosphatase (EC 3.1.3.92) [Bacillus subtilis subsp. subtilis str. 168 ntdB]: kanosamine 6-phosphate + H2O = kanosamine + phosphate
   note: natural substrates
   ids: MetaCyc RXN8J2-138; BRENDA BR50762
- 3-dehydro-glucose-6-phosphate-glutamate transaminase (EC 2.6.1.104) [Bacillus subtilis subsp. subtilis str. 168 ntdA]: kanosamine 6-phosphate + 2-oxoglutarate = 3-dehydro-D-glucose 6-phosphate + L-glutamate
   note: natural substrates
   ids: MetaCyc RXN8J2-137; BRENDA BR50964
Gene names in square brackets are Swiss-Prot proteins with that EC number.